SESN1 (sestrin 1)
Signalling relations curated in SPIKE. Organism: Homo sapiens.

- Member of: Sestrins (family)
- Upstream: TP53 activates (+) SESN1 by transcription regulation. Automated transfer [Riley 2008, PMID 18431400]
- Upstream: ATM regulates (effect not stated) SESN1 by phosphorylation [Matsuoka 2007, PMID 17525332]